Curated chemical-gene interactions, Comparative Toxicogenomics Database
Organism: Mus musculus

Effects on cell and tissue processes:
- the compound promotes the reaction [carvacrol results in decreased sensory perception of pain], in Foot (PMID 25557507)

Compound: beta-Cyclodextrins (MeSH D047392)
